Pathway figure: HA-specific B cell response in a draining lymph node after administration of vaccine with squalene-based emulsion (SE) adjuvant
Paper: Squalene-Based Influenza Vaccine Adjuvants and Their Impact on the Hemagglutinin-Specific B Cell Response. Phuong Nguyen-Contant, et al. Pathogens. 2021 Mar;10(3):355. PMC8002393, Figure 2

Caption: Overview of the HA-specific B cell response in a draining lymph node after administration of vaccine with squalene-based emulsion (SE) adjuvant. SE adjuvants promote antigen transport to lymph nodes by monocyte-derived cells. These cells, which cross sinus linings to enter lymph node parenchyma, have the potential to deliver intact antigen and also to serve as highly efficient antigen-presenting cells for CD4 T cell activation. Free lymph-borne antigen enters lymph node parenchyma via multiple routes such as trapping by subcapsular sinus macrophages and transfer for memory CD4 T cell activation or recognition by memory B cells (MBCs) and naïve B cells. Direct antigen transfer across lymphatic endothelial cells into lymph nodes also occurs. Abundant antigen availability in draining lymph nodes after administration with SE adjuvants diminishes B cell competition (for example, between MBCs and naïve B cells) for cognate antigen required for activation. MBCs and naïve B cells that “see” cognate antigen receive T cell help to drive activation and proliferation. Pathway options for activated B cells (A, red arrows) include (i) formation of extrafollicular antibody-secreting cells (ASCs); (ii) formation of extrafollicular MBCs; and (iii) entry into germinal center (GC) reactions. After maturation of immunoglobulin V region genes in GCs, GC B cells “test” their receptor affinity by competing for antigen held by follicular dendritic cells (FDCs). Successful acquisition of antigen from FDCs enables GC B cells to be stimulated by T cells and to repeat the maturation/selection cycle or differentiate into MBCs or antibody-secreting plasma cells and exit the GC (B, dark red arrows). The abundant free antigen in the lymph node is shuttled to FDCs, reducing the stringency of GC B cell selection after somatic mutation. In addition, strong CD4 T cell activation and formation of T follicular helper (TFH) cells promoted by SE adjuvants increases the availability of help for GC B cells and facilitates selection. Overall, SE adjuvants enhance the activation and affinity maturation of naïve B cells.
